EC 4.1.2.5: L-threonine aldolase

Reaction catalysed:
- L-threonine = acetaldehyde + glycine
Other names: L-threonine acetaldehyde-lyase
Comments:
- This enzyme is specific for L-threonine and can not utilize L-allo-threonine.
- Different from EC 4.1.2.49 and EC 4.1.2.48.
Class: Lyases (EC 4.-.-.-) > Carbon-carbon lyases (EC 4.1.-.-) > Aldehyde-lyases (EC 4.1.2.-)
Rhea reactions: L-threonine = acetaldehyde + glycine (RHEA:19625)
